RHEA:48980: 3,4-dichlorocatechol + O2 = (2Z,4Z)-2,3-dichloromuconate + 2 H(+)

Left side:
- 3,4-dichlorocatechol: CHEBI:90882; formula C6H4Cl2O2, charge 0; SMILES Oc1ccc(Cl)c(Cl)c1O
- O2 [dioxygen]: CHEBI:15379; formula O2, charge 0; SMILES O=O
Right side:
- (2Z,4Z)-2,3-dichloromuconate [(2Z,4Z)-2,3-dichloromuconate(2−)]: CHEBI:91011; formula C6H2Cl2O4, charge -2; SMILES O=C([O-])/C=C\C(Cl)=C(\Cl)C(=O)[O-]
- 2 x H(+) [hydron]: CHEBI:15378; formula H, charge 1; SMILES [H+]
Reaction SMILES (left to right): OC1=CC=C(Cl)C(Cl)=C1O.O=O>>O=C([O-])/C=C\C(Cl)=C(\Cl)C(=O)[O-].[H+].[H+]
Status: approved, chemically balanced.

Enzymes curated in Swiss-Prot (6 proteins, 5 organisms):
- Pseudomonas sp. (strain P51): tcbC, Chlorocatechol 1,2-dioxygenase (P27098; experimental; PMID:2013566)
- Burkholderia cepacia (Pseudomonas cepacia): tfdC, Chlorocatechol 1,2-dioxygenase (P0A397; by similarity)
- Cupriavidus pinatubonensis (strain JMP 134 / LMG 1197) (Cupriavidus necator (strain JMP 134)): tfdC, Chlorocatechol 1,2-dioxygenase (P0A396; by similarity)
- Delftia acidovorans (Pseudomonas acidovorans) (Comamonas acidovorans): tfdC, Chlorocatechol 1,2-dioxygenase 1 (P83115; by similarity); Chlorocatechol 1,2-dioxygenase 2 (P83116; by similarity)
- Pseudomonas putida (Arthrobacter siderocapsulatus): clcA, Chlorocatechol 1,2-dioxygenase (P11451; by similarity)

Literature: PMID:16030237, PMID:2013566
